# elongation factor Ts
KEGG ortholog K02357
Symbol: tsf, TSFM

Diseases:
* Combined oxidative phosphorylation deficiency (H00891)

Functional classification:
* KEGG Orthology (KO) > Brite Hierarchies > Protein families: genetic information processing > Translation factors
* KEGG Orthology (KO) > Brite Hierarchies > Protein families: genetic information processing > Mitochondrial biogenesis
* Translation factors > Eukaryotic type > Elongation factors
* Translation factors > Prokaryotic type > Elongation factors
* Mitochondrial biogenesis > Mitochondrial DNA transcription, translation, and replication factors > Mitochondrial transcription and translation factors > Mitochondrial translation factors

Genes in model organisms:
* Homo sapiens (human): TSFM
* Mus musculus (house mouse): Tsfm
* Drosophila melanogaster (fruit fly): mEFTs
* Caenorhabditis elegans (nematode): tsfm-1
* Arabidopsis thaliana (thale cress): AT4G11120, emb2726
* Escherichia coli K-12 MG1655: tsf
* Bacillus subtilis subsp. subtilis 168: tsf
* Rattus norvegicus (rat): Tsfm
* Danio rerio (zebrafish): tsfm
* Schizosaccharomyces pombe (fission yeast): tsf1
* Oryza sativa japonica (Japanese rice): EF-Ts, 4352441
* Mycobacterium tuberculosis H37Rv: tsf
* Pseudomonas aeruginosa PAO1: tsf
* Synechocystis sp. PCC 6803: tsf

Cross-references:
* COG: COG0264
* GO: 0003746

References:
* Noble CG and Song H. Structural studies of elongation and release factors. Cell Mol Life Sci 65:1335-46 (2008) doi:10.1007/s00018-008-7495-6
* Spremulli LL et al. Initiation and elongation factors in mammalian mitochondrial protein biosynthesis. Prog Nucleic Acid Res Mol Biol 77:211-61 (2004) doi:10.1016/S0079-6603(04)77006-3
* Chiron S et al. Mitochondrial translation: elongation factor tu is essential in fission yeast and depends on an exchange factor conserved in humans but not in budding yeast. Genetics 169:1891-901 (2005) doi:10.1534/genetics.104.037473
